# Silteplase (INN)
KEGG drug D09814
Also called: Silteplase (genetical recombination) (JAN)

## Properties
  Formula: C2580H3948N752O784S40
  Exact mass: 59288.1008
  Mol weight: 59326.22

## Efficacy
  Thrombolytic, Tissue plasminogen activator (t-PA)

## Class
  Blood modifier agent
  DG01950  Antithrombotic agent
  DG01707  Fibrinolytic
  DG01664  Tissue plasminogen activator (t-PA)

## Classification
  Drug groups > Blood modifier agent > DG01950  Antithrombotic agent > DG01707  Fibrinolytic > DG01664  Tissue plasminogen activator (t-PA)

## Comment
  recombinant tissue plasminogen activator (t-PA) [EC:3.4.21.68]

## Cross-references
  CAS: 131081-40-8
  PubChem: 124490554
